Pathway: L-methionine biosynthesis via de novo pathway
Organism: Brevibacillus brevis (strain 47 / JCM 6285 / NBRC 100599)

Class: Amino-acid biosynthesis

Sub-pathway: O-acetyl-L-homoserine from L-homoserine
Step 1 of 1: Homoserine O-acetyltransferase, gene metAA (BBR47_08530), UniProt C0Z4V3, EC 2.3.1.31
  L-homoserine + acetyl-CoA = O-acetyl-L-homoserine + CoA [RHEA:13701]
  Location: Cytoplasm
  Evidence for the pathway: by sequence model
